Left side:
- 1'-[1,2-di-(9Z-octadecenoyl)-sn-glycero-3-phospho]-3'-[1-(9Z-octadecenoyl)-2-(9Z-hexadecenoyl)-sn-glycero-3-phospho]-glycerol [1,1',2-trioleoyl-2'-palmitoleoyl-cardiolipin(2−)]: CHEBI:173222; formula C79H144O17P2, charge -2; SMILES CCCCCC/C=C\CCCCCCCC(=O)O[C@H](COC(=O)CCCCCCC/C=C\CCCCCCCC)COP(=O)([O-])OCC(O)COP(=O)([O-])OC[C@@H](COC(=O)CCCCCCC/C=C\CCCCCCCC)OC(=O)CCCCCCC/C=C\CCCCCCCC
- 1-(9Z-hexadecenoyl)-sn-glycero-3-phosphocholine [1-[(9Z)-hexadecenoyl]-sn-glycero-3-phosphocholine]: CHEBI:73851; formula C24H48NO7P, charge 0; SMILES CCCCCC/C=C\CCCCCCCC(=O)OC[C@@H](O)COP(=O)([O-])OCC[N+](C)(C)C
Right side:
- 1,2-di-(9Z-hexadecenoyl)-sn-glycero-3-phosphocholine [1,2-dipalmitoleoyl-sn-glycero-3-phosphocholine]: CHEBI:83717; formula C40H76NO8P, charge 0; SMILES CCCCCC/C=C\CCCCCCCC(=O)OC[C@H](COP(=O)([O-])OCC[N+](C)(C)C)OC(=O)CCCCCCC/C=C\CCCCCC
- 1'-[1,2-di-(9Z-octadecenoyl)-sn-glycero-3-phospho]-3'-[1-(9Z-octadecenoyl)-sn-glycero-3-phospho]-glycerol [trioleoyl 2-monolysocardiolipin(2−)]: CHEBI:77259; formula C63H116O16P2, charge -2; SMILES CCCCCCCC/C=C\CCCCCCCC(=O)OC[C@@H](O)COP(=O)([O-])OCC(O)COP(=O)([O-])OC[C@@H](COC(=O)CCCCCCC/C=C\CCCCCCCC)OC(=O)CCCCCCC/C=C\CCCCCCCC
Reaction SMILES (left to right): CCCCCC/C=C\CCCCCCCC(=O)O[C@H](COC(=O)CCCCCCC/C=C\CCCCCCCC)COP(=O)([O-])OCC(O)COP(=O)([O-])OC[C@@H](COC(=O)CCCCCCC/C=C\CCCCCCCC)OC(=O)CCCCCCC/C=C\CCCCCCCC.CCCCCC/C=C\CCCCCCCC(=O)OC[C@@H](O)COP(=O)([O-])OCC[N+](C)(C)C>>CCCCCC/C=C\CCCCCCCC(=O)OC[C@H](COP(=O)([O-])OCC[N+](C)(C)C)OC(=O)CCCCCCC/C=C\CCCCCC.CCCCCCCC/C=C\CCCCCCCC(=O)OC[C@@H](O)COP(=O)([O-])OCC(O)COP(=O)([O-])OC[C@@H](COC(=O)CCCCCCC/C=C\CCCCCCCC)OC(=O)CCCCCCC/C=C\CCCCCCCC
Status: approved, chemically balanced.

Enzymes curated in Swiss-Prot (1 proteins, 1 organisms):
- Saccharomyces cerevisiae (strain ATCC 204508 / S288c) (Baker's yeast): TAZ1, Tafazzin (Q06510; physiological direction left-to-right and right-to-left; experimental; PMID:29091407)

Literature: PMID:29091407

These participants make up RHEA:67760: 1'-[1,2-di-(9Z-octadecenoyl)-sn-glycero-3-phospho]-3'-[1-(9Z-octadecenoyl)-2-(9Z-hexadecenoyl)-sn-glycero-3-phospho]-glycerol + 1-(9Z-hexadecenoyl)-sn-glycero-3-phosphocholine = 1,2-di-(9Z-hexadecenoyl)-sn-glycero-3-phosphocholine + 1'-[1,2-di-(9Z-octadecenoyl)-sn-glycero-3-phospho]-3'-[1-(9Z-octadecenoyl)-sn-glycero-3-phospho]-glycerol
Specific form of: 1'-[1,2-diacyl-sn-glycero-3-phospho],3'-[1-acyl-sn-glycero-3-phospho]-glycerol + a 1,2-diacyl-sn-glycero-3-phosphocholine = a cardiolipin + a 1-acyl-sn-glycero-3-phosphocholine (RHEA:33731)
